Pathway figure: Source and metabolic pathway of reactive oxygen species (ROS)
Paper: Role of various imbalances centered on alveolar epithelial cell/fibroblast apoptosis imbalance in the pathogenesis of idiopathic pulmonary fibrosis. Qing Wang, et al. Chin Med J (Engl). 2021 Feb 5;134(3):261-274. PMC7846426, F4

Caption: Source and metabolic pathway of reactive oxygen species (ROS). The chemical molecules marked in the red font are ROS, and the substances marked in the blue font belong to the antioxidant system. GPX: GSH peroxidase; GRD: GSH reductase; GSH: Glutathione; GSSG: Oxidized glutathione; NOX: NADPH oxidase; SOD: Superoxide dismutase; hv: Irradiation with light.
